# Mitochondrial Fe-S Cluster Assembly Complex
Type: complex
Organism: Homo sapiens
Identifier: SIGNOR-C276
Members: FXN, ISCU, LYRM4, NFS1

Curated causal relations that act on it:
1. FXN (Frataxin, mitochondrial) is a component of Mitochondrial Fe-S Cluster Assembly Complex (complex).
  Evidence (PMID 27519411; in vitro): As the architecture of the human machinery remains undefined, we co-expressed in Escherichia coli the following four proteins involved in the initial step of Fe-S cluster synthesis: FXN42-210 (iron donor); [NFS1]·[ISD11] (sulfur donor); and ISCU (scaffold upon which new clusters are assembled). We purified a stable, active complex consisting of all four proteins with 1:1:1:1 stoichiometry.
2. ISCU (Iron-sulfur cluster assembly enzyme ISCU) is a component of Mitochondrial Fe-S Cluster Assembly Complex (complex).
  Evidence (PMID 27519411; in vitro): As the architecture of the human machinery remains undefined, we co-expressed in Escherichia coli the following four proteins involved in the initial step of Fe-S cluster synthesis: FXN42-210 (iron donor); [NFS1]·[ISD11] (sulfur donor); and ISCU (scaffold upon which new clusters are assembled). We purified a stable, active complex consisting of all four proteins with 1:1:1:1 stoichiometry.
3. LYRM4 (LYR motif-containing protein 4) is a component of Mitochondrial Fe-S Cluster Assembly Complex (complex).
  Evidence (PMID 27519411; in vitro): As the architecture of the human machinery remains undefined, we co-expressed in Escherichia coli the following four proteins involved in the initial step of Fe-S cluster synthesis: FXN42-210 (iron donor); [NFS1]·[ISD11] (sulfur donor); and ISCU (scaffold upon which new clusters are assembled). We purified a stable, active complex consisting of all four proteins with 1:1:1:1 stoichiometry.
4. NFS1 (Cysteine desulfurase) is a component of Mitochondrial Fe-S Cluster Assembly Complex (complex).
  Evidence (PMID 27519411; in vitro): As the architecture of the human machinery remains undefined, we co-expressed in Escherichia coli the following four proteins involved in the initial step of Fe-S cluster synthesis: FXN42-210 (iron donor); [NFS1]·[ISD11] (sulfur donor); and ISCU (scaffold upon which new clusters are assembled). We purified a stable, active complex consisting of all four proteins with 1:1:1:1 stoichiometry.